capsiconiate biosynthesis

Source: MetaCyc pathway diagram

Processes:
1. H+ + NADPH + feruloyl-CoA => NADP+ + coniferaldehyde + coenzyme A
   catalysed by: cinnamoyl coenzyme A reductase; CCR
2. NADPH + coniferaldehyde + H+ => coniferyl alcohol + NADP+
   catalysed by: cinnamyl alcohol dehydrogenase 5; cinnamyl alcohol dehydrogenase 7; CAD; cinnamyl alcohol dehydrogenase 4
3. H+ + 2 a malonyl-[acp] + 9 NADPH + isobutanoyl-CoA => 8-methyl-6-nonenoate + coenzyme A + 2 acyl-carrier protein + 5 H2O + 9 NADP+
   catalysed by: fatty acid synthase (Fat, Acl1, Kas)
4. 8-methyl-6-nonenoate + H+ + coniferyl alcohol => H2O + capsiconiate

Identifier: PWY-6027
